Reaction: 10 D-glucose + Dolichol phosphate, human liver homolog = Dolichyl beta-D-glucosyl phosphate, human liver homolog + 10 H2O
Not balanced or not checked.

The same reaction in each source database:
- BiGG: H+ + 0.1 Dolichol phosphate, human liver homolog + D-Glucose = H2O H2O + 0.1 Dolichyl beta-D-glucosyl phosphate, human liver homolog

Names: Dolichyl-beta-D-glucosyl-phosphate dolichylphosphohydrolase (liver)

Source identifiers: BiGG DOLGPP_Ler
MetaNetX MNXR142797
